A compound

## Properties
- Formula: C5H12O7P2(C5H8)n

## Reactions
- this compound + 4-Hydroxybenzoate <=> 4-Hydroxy-3-polyprenylbenzoate + Diphosphate (R05000, EC 2.5.1.39)
- this compound + 1,4-Dihydroxy-2-naphthoate <=> Demethylmenaquinol + Diphosphate + CO2 (R10757, EC 2.5.1.74)

## Pathways
- Ubiquinone and other terpenoid-quinone biosynthesis (map00130)
- Metabolic pathways (map01100)
- Biosynthesis of secondary metabolites (map01110)
- Biosynthesis of cofactors (map01240)

## Modules
- Menaquinone biosynthesis, chorismate (+ polyprenyl-PP) => menaquinol (M00116)
- Ubiquinone biosynthesis, prokaryotes, chorismate (+ polyprenyl-PP) => ubiquinol (M00117)
- Ubiquinone biosynthesis, eukaryotes, 4-hydroxybenzoate + polyprenyl-PP => ubiquinone (M00128)
- Ubiquinone biosynthesis, O2-independent, prokaryotes, chorismate (+ polyprenyl-PP) => ubiquinol (M00989)

## Classification
- Lipids > PR  Prenol lipids > PR00 Other Prenol lipids

This compound is all-trans-Polyprenyl diphosphate.
KEGG compound C05847
Also called: Polyisopentenylpyrophosphate; Polyisopentenyldiphosphate; trans-Polyisopentenyldiphosphate; Polyprenyl diphosphate

## Comment
- Generic compound in reaction hierarchy

## Cross-references
- PubChem: 8140
